Possible Homo sapiens genes, matched automatically to the figure's text: RAD9A, DBF4, RAD1, MAP2K1, ATR, HUS1, TICRR

Caption: A meiotic recombination checkpoint response can inhibit DNA rereplication. This diagram based on our genetic analysis depicts certain key protein components in a pathway that leads from accumulation of unrepaired DSBs to inhibition of DNA rereplication in the SIC1∆PHA system. Also shown is an outline of the pathways that prevent intersister repair and meiotic progression in the normal checkpoint. See text for details.
Paper: Prevention of DNA Rereplication Through a Meiotic Recombination Checkpoint Response. Nicole A. Najor, et al. G3 (Bethesda). 2016 Dec;6(12):3869-3881. PMC5144958, F8
Pathway figure: A meiotic recombination checkpoint response can inhibit DNA rereplication
